Organism: Homo sapiens

Regulation collected from pathway and interaction resources:
CUL3+RBX1+SKP1 complex inhibits [this gene product] [SIGNOR; PMID 23135275]
KLHL15 (Kelch-like protein 15) inhibits [this gene product] [SIGNOR; PMID 23135275]
FOXP3 (Forkhead box protein P3) regulates transcription of [this gene product] [HTRIdb; PMID 20554955]
Binding partners, no direction known: CAMK2A [Cui2007, Wang]; CHEK2 [HPRD, Lit-BM-17; PMID 15380617]; IER3 [HPRD, SPIKE; PMID 16456541]; PPP2CA [HINT, HPRD, IntAct, Lit-BM-17, SPIKE, Wang; PMID 16456541, 18782753, 27880917, 28330616, 33961781, 35271311, 7592815, 22379092, 8703017]; PPP2R1A [HINT, HuRI, IntAct, Wang; PMID 18782753, 33961781, 32296183]; SGO1 [HPRD, Wang; PMID 16541024, 16541025]

Intercellular roles and location: intracellular

Target: PPP2R5B
Identifier: Q15173
Protein name: Serine/threonine-protein phosphatase 2A 56 kDa regulatory subunit beta isoform